MNXR114769: dTDP-4-oxo-2-deoxy-beta-L-xylose:NADP+ oxidoreductase

Reaction: dTDP-4-oxo-2-deoxy-alpha-D-pentos-2-ene (MNXM164748) + H(+) (MNXM1) + NADPH (MNXM738702) = dTDP-4-oxo-2-deoxy-beta-L-xylose (MNXM164749) + NADP(+) (MNXM5)
Mass and charge balanced.
EC numbers: 1.1.1.-

The same reaction in each source database:
- KEGG R11474 (dTDP-4-oxo-2-deoxy-beta-L-xylose:NADP+ oxidoreductase): dTDP-4-oxo-2-deoxy-alpha-D-pentos-2-ene + NADPH + H+ <=> dTDP-4-oxo-2-deoxy-beta-L-xylose + NADP+
